One subsystem of Escherichia_coli_MG1655_HMOs (BioModels MODEL2405300001), a genome-scale metabolic model of Escherichia coli: 12 reactions and 12 genes.
The model assigns no subsystems; reactions are grouped by the KEGG pathway of their KEGG reaction, so a group may be only a fragment of its pathway.

- 10-Formyltetrahydrofolate + 5-Amino-1-(5-Phospho-D-ribosyl)imidazole-4-carboxamide ⇌ 5-Formamido-1-(5-phospho-D-ribosyl)imidazole-4-carboxamide + 5,6,7,8-Tetrahydrofolate in the cytosol. Phosphoribosylaminoimidazolecarboxamide formyltransferase (EC 2.1.2.3), encoded by NP_418434.1.
- 7,8-Dihydrofolate + H+ + NADPH ⇌ NADP+ + 5,6,7,8-Tetrahydrofolate in the cytosol. Dihydrofolate reductase (EC 1.5.1.3), encoded by NP_414590.1 or NP_416123.1.
- 10-Formyltetrahydrofolate + N1-(5-Phospho-D-ribosyl)glycinamide ⇌ N2-Formyl-N1-(5-phospho-D-ribosyl)glycinamide + H+ + 5,6,7,8-Tetrahydrofolate in the cytosol. Phosphoribosylglycinamide formyltransferase (EC 2.1.2.2), encoded by NP_416995.1.
- L-Serine + 5,6,7,8-Tetrahydrofolate ⇌ Glycine + H2O + 5,10-Methylenetetrahydrofolate in the cytosol. Glycine hydroxymethyltransferase, reversible (EC 2.1.2.1), encoded by NP_417046.1.
- 5,10-Methylenetetrahydrofolate + NADP+ ⇌ 5,10-Methenyltetrahydrofolate + NADPH in the cytosol. Methylenetetrahydrofolate dehydrogenase (NADP) (EC 1.5.1.5), encoded by NP_415062.1.
- H2O + 5,10-Methenyltetrahydrofolate ⇌ 10-Formyltetrahydrofolate + H+ in the cytosol. Methenyltetrahydrofolate cyclohydrolase (EC 1.5.1.15, 3.5.4.9), encoded by NP_415062.1.
- 10-Formyltetrahydrofolate + H2O → Formate + H+ + 5,6,7,8-Tetrahydrofolate in the cytosol. Formyltetrahydrofolate deformylase (EC 3.5.1.10), encoded by NP_415748.1.
- H2O + 5,10-Methenyltetrahydrofolate → 5-Formyltetrahydrofolate + H+ in the cytosol. Tetrahydrofolate aminomethyltransferase (EC 2.1.2.10), encoded by NP_417046.1.
- 5-Formyltetrahydrofolate + H+ → H2O + 5,10-Methenyltetrahydrofolate in the cytosol. Aminomethyltransferase (EC 2.1.2.10), encoded by NP_417387.3.
- 2 H+ + 5,10-Methylenetetrahydrofolate + NADH → 5-Methyltetrahydrofolate + NAD+ in the cytosol. 5,10-methylenetetrahydrofolate reductase (NADH) (EC 1.5.1.20), encoded by NP_418376.1.
- 5-Methyltetrahydrofolate + L-Homocysteine → H+ + L-Methionine + 5,6,7,8-Tetrahydrofolate in the cytosol. Methionine synthase (EC 2.1.1.13), encoded by NP_418273.1 or NP_418443.1.
- DUMP + 5,10-Methylenetetrahydrofolate → 7,8-Dihydrofolate + DTMP in the cytosol. Thymidylate synthase (EC 2.1.1.45), encoded by NP_417304.1.

Subsystem: One carbon pool by folate